A lipid-related gene of Macaca mulatta (LIPID MAPS Proteome Database).

Domains: AB-hydrolase YheT, putative; Alpha/Beta hydrolase fold; Uncharacterised protein family UPF0017, hydrolase-like, conserved site

This is ABHD1, abhydrolase domain containing 1 (Macaca mulatta).